MNXR168012: reaction in the MetaNetX namespace

Reaction: ethanolamine (MNXM218) + 1-hexadecanoyl-2-(4Z,7Z,10Z,13Z,16Z,19Z-docosahexaenoyl)-sn-glycero-3-phosphoserine (MNXM78628) = 1-hexadecanoyl-2-(4Z,7Z,10Z,13Z,16Z,19Z-docosahexaenoyl)-sn-glycero-3-phosphoethanolamine (MNXM71439) + L-serine (MNXM737787)
Mass and charge balanced.
Compounds:
- ethanolamine (MNXM218; chebi:57603), C2H8NO, charge 1, SMILES [NH3+]CCO
- 1-hexadecanoyl-2-(4Z,7Z,10Z,13Z,16Z,19Z-docosahexaenoyl)-sn-glycero-3-phosphoserine (MNXM78628; chebi:78262), C44H73NO10P, charge -1, SMILES CC/C=C\C/C=C\C/C=C\C/C=C\C/C=C\C/C=C\CCC(=O)O[C@H](COC(=O)CCCCCCCCCCCCCCC)COP(=O)([O-])OC[C@H]([NH3+])C(=O)[O-]
- 1-hexadecanoyl-2-(4Z,7Z,10Z,13Z,16Z,19Z-docosahexaenoyl)-sn-glycero-3-phosphoethanolamine (MNXM71439; chebi:78261), C43H74NO8P, charge 0, SMILES CC/C=C\C/C=C\C/C=C\C/C=C\C/C=C\C/C=C\CCC(=O)O[C@H](COC(=O)CCCCCCCCCCCCCCC)COP(=O)([O-])OCC[NH3+]
- L-serine (MNXM737787; chebi:33384), C3H7NO3, charge 0, SMILES [NH3+][C@@H](CO)C(=O)[O-]

The same reaction in each source database:
- Rhea 41488: 1-hexadecanoyl-2-(4Z,7Z,10Z,13Z,16Z,19Z-docosahexaenoyl)-sn-glycero-3-phosphoethanolamine + L-serine = 1-hexadecanoyl-2-(4Z,7Z,10Z,13Z,16Z,19Z-docosahexaenoyl)-sn-glycero-3-phosphoserine + ethanolamine
